Pathway figure: Gut metabolite 3-hydroxyphenylacetic acid rejuvenates spermatogenic dysfunction in aged mice through GPX4-mediated ferroptosis
Paper: The gut metabolite 3-hydroxyphenylacetic acid rejuvenates spermatogenic dysfunction in aged mice through GPX4-mediated ferroptosis. Zirun Jin, et al. Microbiome. 2023;11:212. PMC10523725, F7
Possible Homo sapiens genes, matched automatically to the figure's text: SLC7A11, SLC3A2, GPX4

Caption: Diagram for the amelioration of gut metabolite 3-Hydroxyphenylacetic acid on the aging-related spermatogenic dysfunction. The altered GM abundance in intestine were closely related to the changed gut bacteria-derived metabolite, 3-Hydroxyphenylacetic acid (3-HPAA). 3-HPAA promotes GPX4-mediated reduction of intracellular phospholipid hydroperoxides (PL-OOH) and 3-HPAA-related metabolic pathway may alleviate the impaired spermatogenesis of aging mice through regulation of ferroptosis
